Regulon: HcpR regulon
Organism: Desulfovibrio salexigens DSM 2638
Source: RegPrecise 3
Regulator type: Transcription factor
Size: 6 genes in 4 operons
Method: comparative genomics reconstruction; positions are relative to the first gene's start codon
Biological process: Nitrosative stress response
Effector: Nitric oxide
Regulator family: CRP
Regulator locus tag: Desal_2853
Regulog: HcpR - Desulfovibrionales

Regulated operons:
- hcp. Sites: CCTTGACCTGAATCAAAT at -238 (score 5.1); TTTTGATCTGAATCAAAT at -88 (score 5.2). Genes: hcp (Desal_2849): Hydroxylamine reductase (EC 1.7.-.-).
- Desal_2852-Desal_2851. Site: AAATGACTTAAGTCAGGG at -77 (score 4). Genes: Desal_2852: nitrite and sulphite reductase 4Fe-4S region; Desal_2851: 4Fe-4S ferredoxin iron-sulfur binding domain protein.
- nrfH-nrfA. Site: TTTTGACTTAAGTCATAG at -151 (score 5.3). Genes: nrfH (Desal_0751): Cytochrome c nitrite reductase, small subunit NrfH; nrfA (Desal_0750): Nitrite reductase (cytochrome; ammonia-forming).
- hcpR. Site: CCCTGACTTAAGTCATTT at -51 (score 3.9). Genes: hcpR (Desal_2853): Nitric oxide-resposive transcriptional regulator HcpR, Crp family.
